Proposed model for the regulation of BATF3 by S1P signalling in HRS cells
S1PR1 drives a feedforward signalling loop to regulate BATF3 and the transcriptional programme of Hodgkin lymphoma cells. K Vrzalikova, et al. Leukemia. 2018 Jan;32(1):214-223. PMC5737877, F8

Proposed model for the regulation of BATF3 by S1P signalling in HRS cells. S1P levels are regulated by SPHK1, which is upregulated in HRS cells and catalyses S1P production, and SGPP1, which is downregulated in HRS cells and degrades S1P. S1P acts on the S1P receptor, S1PR1 and in the absence of S1PR2 this drives the PI3-K/Akt signalling pathway leading to increased BATF3 expression and downstream aberrant transcription. S1PR1 expression is increased by BATF3 leading to a feedforward loop to sustain S1P signalling and constitutive BATF3 transcription.

Text mining of the figure suggests these Homo sapiens genes: SPHK1, SGPP1, S1PR1, S1PR2
